Category: receptor regulation
Organism: Homo sapiens
Source: GO Intercell, mainclass

Members (611):
A0A2R8Y747, ACHE, ADA2, ADCYAP1, ADIPOQ, ADM, ADM2, AGRN, AGRP, AGT, AIMP1, ALKAL1, ALKAL2, AMBN, AMELX, AMH, ANG, ANGPT1, ANGPT2, ANGPT4, ANGPTL3, ANGPTL8, ANXA2, APELA, APLN, APOA1, APOA2, APOB, APOE, APP, AREG, ARTN, ASIP, AVP, BAG6, BDNF, BGLAP, BMP1, BMP10, BMP15, BMP2, BMP3, BMP4, BMP5, BMP6, BMP7, BMP8A, BMP8B, BTC, C17orf99
C1QTNF12, C1QTNF4, C1QTNF9, C3, C5, CALCA, CALCB, CARTPT, CCK, CCL1, CCL11, CCL13, CCL14, CCL15, CCL16, CCL17, CCL18, CCL19, CCL2, CCL20, CCL21, CCL22, CCL23, CCL24, CCL25, CCL26, CCL27, CCL28, CCL3, CCL3L1, CCL4, CCL4L1, CCL5, CCL7, CCL8, CCN3, CCN6, CD2, CD274, CD40LG, CD48, CD53, CD70, CD80, CD81, CD86, CDH2, CDNF, CER1, CGA
CGB1, CGB2, CGB7, CGB8, CHGB, CHLSN, CHMP5, CHRDL1, CKLF, CLCF1, CLEC11A, CLEC12B, CLU, CMTM1, CMTM2, CMTM3, CMTM5, CMTM7, CMTM8, CNTF, COLEC10, COLQ, COPA, CORT, CRH, CRIPTO, CRIPTO3, CRK, CRLF1, CSF1, CSF2, CSF3, CSH1, CSH2, CSHL1, CSPG5, CTF1, CTSG, CX3CL1, CXCL1, CXCL10, CXCL11, CXCL12, CXCL13, CXCL14, CXCL16, CXCL2, CXCL3, CXCL5, CXCL6
CXCL8, CXCL9, DAND5, DEFB103B, DEFB104A, DEFB109B, DEFB110, DEFB114, DEFB130A, DEFB130B, DEFB133, DEFB4A, DKK1, DKK2, DKK3, DKK4, DKKL1, DLG1, DLG3, DLL1, DOCK2, DPP4, DUT, EBI3, ECE1, EDA, EDN1, EDN2, EDN3, EFEMP1, EFNA5, EGF, ENDOU, ENG, ENHO, EPGN, EPO, EREG, ERFE, F2, F2RL2, FAM3B, FAM3C, FAM3D, FASLG, FBN1, FBN2, FBN3, FGF1, FGF10
FGF12, FGF16, FGF17, FGF18, FGF19, FGF2, FGF20, FGF21, FGF22, FGF23, FGF3, FGF4, FGF5, FGF6, FGF7, FGF8, FGF9, FLNA, FLRT2, FLRT3, FLT3LG, FN1, FNDC5, FSHB, FST, FZD9, GAL, GALP, GAS6, GAST, GCG, GDF1, GDF10, GDF11, GDF15, GDF2, GDF3, GDF5, GDF6, GDF7, GDF9, GDNF, GFER, GFRAL, GH1, GH2, GHRH, GHRL, GIP, GKN1
GMFG, GNRH1, GNRH2, GPHA2, GPHB5, GPI, GPR15LG, GREM1, GREM2, GRIA1, GRIPAP1, GRN, GRP, GSN, GUCA2A, HAMP, HBEGF, HCRT, HDGF, HDGFL3, HGF, HLA-C, HLA-E, HMGB1, HMGB2, HSP90AB1, HSPA1A, HSPA8, IAPP, ICOSLG, IFNA10, IFNA13, IFNA14, IFNA16, IFNA17, IFNA2, IFNA21, IFNA4, IFNA5, IFNA6, IFNA7, IFNA8, IFNB1, IFNE, IFNG, IFNK, IFNL1, IFNL2, IFNL3, IFNL4
IFNW1, IGF1, IGF2, IGFBP2, IGFBP5, IGFBP7, IGSF1, IL10, IL11, IL12A, IL12B, IL13, IL15, IL16, IL17A, IL17B, IL17C, IL17D, IL17F, IL18, IL18BP, IL19, IL1A, IL1B, IL1F10, IL1RN, IL2, IL20, IL21, IL22, IL23A, IL24, IL25, IL26, IL27, IL3, IL31, IL32, IL33, IL34, IL36A, IL36B, IL36G, IL36RN, IL37, IL4, IL5, IL6, IL7, IL9
INHA, INHBA, INHBB, INHBC, INHBE, INS, INS-IGF2, INSL3, INSL4, INSL5, INSL6, ITGA4, ITGAL, ITGB2, ITGB7, JAG1, KITLG, KL, KNG1, LACRT, LAMA5, LAMTOR1, LDLR, LEFTY1, LEFTY2, LEP, LGALS1, LGALS3, LGALS9, LGI1, LHB, LIF, LILRB4, LRP4, LRPAP1, LRRC32, LRRC7, LTA, LTB, LTBP1, LY6E, LY6G6D, LY6H, LYN, LYPD1, LYPD6, LYPD6B, MANF, MDK, METRN
METRNL, MIA, MICA, MIF, MLN, MMRN2, MSMP, MSTN, MT-RNR2, MTRNR2L1, MTRNR2L10, MTRNR2L11, MTRNR2L13, MTRNR2L2, MTRNR2L3, MTRNR2L4, MTRNR2L5, MTRNR2L6, MTRNR2L7, MTRNR2L8, MTRNR2L9, NAMPT, NAXE, NBL1, NDP, NECTIN2, NECTIN4, NENF, NGF, NLGN1, NLGN2, NMB, NME7, NODAL, NOG, NPFF, NPPA, NPPB, NPPC, NPVF, NPY, NRG1, NRG2, NRG3, NRG4, NRROS, NRTN, NRXN1, NTF3, NTF4
NTS, OGN, OSM, OSTN, OXT, P2RY1, PARK7, PATE1, PATE4, PCSK9, PDGFA, PDGFB, PDGFC, PDGFD, PDYN, PENK, PF4, PF4V1, PGF, PGLYRP1, PIGR, PLAU, PMCH, PMCHL1, PNOC, POMC, PPBP, PPY, PRL, PRLH, PROK1, PSCA, PSEN1, PSPN, PTH, PTHLH, PTN, PTPRC, PVR, PXDN, PYY, PYY3, Q6UY13, QRFP, RAB29, RAC1, RALA, RAMP3, REG1A, REG3A
RELN, RER1, RETN, RETNLB, RLN1, RLN2, RLN3, S100A4, SCG2, SCGB3A1, SCRIB, SCT, SECTM1, SEMA3A, SEMA3B, SEMA3C, SEMA3D, SEMA3E, SEMA3F, SEMA3G, SEMA4C, SEMA4D, SEMA5A, SEMA7A, SFRP2, SHH, SLC7A11, SLITRK3, SLURP1, SLURP2, SNCA, SPP1, SPX, SRC, SST, STC1, STC2, TAFA1, TAFA2, TAFA3, TAFA4, TAFA5, TFF1, TG, TGFA, TGFB1, TGFB2, TGFB3, THBS4, THNSL2
THPO, THY1, TIMP1, TNF, TNFAIP6, TNFRSF11B, TNFRSF14, TNFSF10, TNFSF11, TNFSF12, TNFSF13, TNFSF13B, TNFSF14, TNFSF15, TNFSF18, TNFSF4, TNFSF8, TNFSF9, TRH, TSHB, TSLP, TTR, UCN, UCN2, UCN3, ULBP1, ULBP2, UTS2, UTS2B, VAMP3, VEGFA, VEGFB, VEGFC, VEGFD, VGF, VIP, VSTM1, WFIKKN1, WFIKKN2, WNT1, WNT10A, WNT10B, WNT11, WNT16, WNT2, WNT2B, WNT3, WNT3A, WNT4, WNT5A
WNT5B, WNT6, WNT7A, WNT7B, WNT8A, WNT8B, WNT9A, WNT9B, XCL1, XCL2, ZP3